Pathway figure: Innovative Therapy for Classic Galactosemia - Tale of Two HTS
Paper: Innovative Therapy for Classic Galactosemia - Tale of Two HTS. M Tang, et al. Mol Genet Metab. ;105(1):44-55. PMC3253915, Fig. 1

Caption: . The metabolic pathway of galactose in humans [].
